Curated chemical-gene interactions, Comparative Toxicogenomics Database
Organism: Homo sapiens

The compound binds to protein:
- KCNH2 (PMID 34058295)

Interactions in context:
- the compound inhibits the reaction [ABCG2 protein results in increased export of bisbenzimide ethoxide trihydrochloride] (PMID 26907376)

Compound: danofloxacin (MeSH C068581)
